Organism: Homo sapiens

Receptors in cell-cell communication lists:
- TBXA2R (Thromboxane A2 receptor): listed by MetaLinksDB; metabolite binding; score 989

Ligand: Prostaglandin H2